Reaction: 12-HPETE <-> Hepoxilin B3 (SABIO-RK)
Pathways: Arachidonic acid metabolism
KEGG Reaction: R07040